Complex: UDP-glucuronosyltransferase 1A1 complex, UGT1A1-1-UTG1A9-1 variant
Organism: Homo sapiens
Complex Portal accession: CPX-8552

Membrane-bound UDP-glucuronosyltransferase present in the endoplasmic reticulum that catalyzes the transfer of glucuronic acid to hydroxyl, carboxyl, or amine group compounds. Required for the biotransformation of lipophilic xenobiotics, increasing the conjugated metabolite's water solubility and facilitating excretion into either the urine or bile.

Gene Ontology: endoplasmic reticulum membrane (GO:0005789); glucuronosyltransferase activity (GO:0015020); catalytic complex (GO:1902494)

Components:
1. UGT1A9 (UDP-glucuronosyltransferase 1A9, UniProt O60656-1)
2. UGT1A1 (UDP-glucuronosyltransferase 1A1, UniProt P22309-1)

EC: 2.4.1.17
Rhea reactions: RHEA:21032, RHEA:53048, RHEA:53004, RHEA:63696
Evidence: physical interaction evidence used in manual assertion (ECO:0000353); intact:EBI-48418947
References: PMID 27857056, PMID 27025983